Caption: Metabolic pathway for UDP-galactose synthesis using sucrose synthase [9]. Enzymes – 1: sucrose synthase (SusA), 2: UDP-glucose 4'-epimerase (GalE), 3: β1,4-galactosyltransferase (β1,4GalT), 4: α1,4-galactosyltransferase (α1,4GalT).
Paper: Metabolic engineering of microbes for oligosaccharide and polysaccharide synthesis. Anne Ruffing, et al. Microb Cell Fact. 2006;5:25-25. PMC1544344, F1
Pathway figure: Metabolic pathway for UDP-galactose synthesis using sucrose synthase [9]
